Pathway figure: Function of miR-101-3p in HCC cells
Paper: MiR-101-3p targets the PI3K-AKT signaling pathway via Birc5 to inhibit invasion, proliferation, and epithelial–mesenchymal transition in hepatocellular carcinoma. Wenyuan Zhu, et al. Clin Exp Med. 2025 Mar 19;25(1). PMC11923034, F6
Text mining of the figure suggests these Homo sapiens genes: BIRC5, UTS2R, SLC14A2, PIK3CA, PIK3CB, PIK3CD, PIK3CG, PIK3R3, PIK3R4, PIK3R5, PIK3R6, PIK3R1, PIK3R2, AKT1, AKT2, AKT3, ITK, SLC22A3

Caption: Schematic representation of the function of miR-101-3p in HCC cells. In HCC cells with miR-101-3p overexpression, miR-101-3p binds to Birc5 and inhibits its expression, thereby suppressing phosphorylation of the PI3K/AKT signaling pathway and the proliferation and EMT of HCC cells
